RHEA:65648: N-(28-hydroxyoctacosanoyl)-sphing-4-enine + a (9Z,12Z)-octadecadienoyl-containing triacyl-sn-glycerol = N-(28-(9Z,12Z-octadecadienoyloxy)-octacosanoyl)-sphing-4-enine + a diacylglycerol

Left side:
- N-(28-hydroxyoctacosanoyl)-sphing-4-enine [N-(ω-hydroxyoctacosanoyl)sphingosine]: CHEBI:157643; formula C46H91NO4, charge 0; SMILES CCCCCCCCCCCCC/C=C/[C@@H](O)[C@H](CO)NC(=O)CCCCCCCCCCCCCCCCCCCCCCCCCCCO
- a (9Z,12Z)-octadecadienoyl-containing triacyl-sn-glycerol [linoleoyl containing 1,2,3-triacyl-sn-glycerol]: CHEBI:144774; formula C23H36O6R2, charge 0; SMILES [1*]C(=O)OC[C@H](COC([3*])=O)OC([2*])=O
Right side:
- N-(28-(9Z,12Z-octadecadienoyloxy)-octacosanoyl)-sphing-4-enine [N-(ω-linoleoyloxy-octacosanoyl)sphingosine]: CHEBI:157652; formula C64H121NO5, charge 0; SMILES CCCCC/C=C\C/C=C\CCCCCCCC(=O)OCCCCCCCCCCCCCCCCCCCCCCCCCCCC(=O)N[C@@H](CO)[C@H](O)/C=C/CCCCCCCCCCCCC
- a diacylglycerol [diglyceride]: CHEBI:18035; formula C5H6O5R2, charge 0; SMILES *OCC(CO*)O*
Reaction SMILES (left to right): CCCCCCCCCCCCC/C=C/[C@@H](O)[C@H](CO)NC(=O)CCCCCCCCCCCCCCCCCCCCCCCCCCCO.[1*]C(=O)OC[C@]([H])(COC([3*])=O)OC([2*])=O>>CCCCC/C=C\C/C=C\CCCCCCCC(=O)OCCCCCCCCCCCCCCCCCCCCCCCCCCCC(=O)N[C@@H](CO)[C@H](O)/C=C/CCCCCCCCCCCCC.*OCC(CO*)O*
Status: approved, chemically balanced.
Gene Ontology function: GO:0106341 omega-hydroxyceramide transacylase activity
Specific form of: an N-(omega-hydroxy-ultra-long chain fatty acyl)-sphing-4-enine + a (9Z,12Z)-octadecadienoyl-containing triacyl-sn-glycerol = an N-(omega-(9Z,12Z-octadecadienoyloxy)-ultra-long chain fatty acyl)-sphing-4-enine + a diacylglycerol (RHEA:65692)

Enzymes curated in Swiss-Prot (2 proteins, 2 organisms):
- Homo sapiens (Human): PNPLA1, Omega-hydroxyceramide transacylase (Q8N8W4; physiological direction left-to-right; by similarity)
- Mus musculus (Mouse): Pnpla1, Omega-hydroxyceramide transacylase (Q3V1D5; physiological direction left-to-right; curator inference; PMID:28248300)

Literature: PMID:28248300
